N(5)-(carboxyethyl)ornithine synthase
Rhea reaction RHEA:18661

Enzyme classification: EC 1.5.1.24, N(5)-(carboxyethyl)ornithine synthase
Equation: N(5)-[1(S)-1-carboxyethyl]-L-ornithine + NADP(+) + H2O = L-ornithine + pyruvate + NADPH + H(+)
Participants:
- N(5)-[1(S)-1-carboxyethyl]-L-ornithine [N5-(L-1-carboxyethyl)-L-ornithine dizwitterion]: CHEBI:57889; formula C8H16N2O4, charge 0; SMILES C[C@H]([NH2+]CCC[C@H]([NH3+])C(=O)[O-])C(=O)[O-]
- NADP(+) [NADP(3−)]: CHEBI:58349; formula C21H25N7O17P3, charge -3; SMILES NC(=O)c1ccc[n+]([C@@H]2O[C@H](COP(=O)([O-])OP(=O)([O-])OC[C@H]3O[C@@H](n4cnc5c(N)ncnc54)[C@H](OP(=O)([O-])[O-])[C@@H]3O)[C@@H](O)[C@H]2O)c1
- H2O [water]: CHEBI:15377; formula H2O, charge 0; SMILES O
- L-ornithine [L-ornithinium(1+)]: CHEBI:46911; formula C5H13N2O2, charge 1; SMILES [NH3+]CCC[C@H]([NH3+])C(=O)[O-]
- pyruvate: CHEBI:15361; formula C3H3O3, charge -1; SMILES CC(=O)C(=O)[O-]
- NADPH [NADPH(4−)]: CHEBI:57783; formula C21H26N7O17P3, charge -4; SMILES NC(=O)C1=CN([C@@H]2O[C@H](COP(=O)([O-])OP(=O)([O-])OC[C@H]3O[C@@H](n4cnc5c(N)ncnc54)[C@H](OP(=O)([O-])[O-])[C@@H]3O)[C@@H](O)[C@H]2O)C=CC1
- H(+) [hydron]: CHEBI:15378; formula H, charge 1; SMILES [H+]
Reaction SMILES (left to right): C[C@H]([NH2+]CCC[C@H]([NH3+])C(=O)[O-])C(=O)[O-].NC(=O)C1=CC=C[N+]([C@@H]2O[C@H](COP(=O)([O-])OP(=O)([O-])OC[C@H]3O[C@@H](N4C=NC5=C4N=CN=C5N)[C@H](OP(=O)([O-])[O-])[C@@H]3O)[C@@H](O)[C@H]2O)=C1.[H]O[H]>>[NH3+]CCC[C@H]([NH3+])C(=O)[O-].CC(=O)C(=O)[O-].NC(=O)C1=CN([C@@H]2O[C@H](COP(=O)([O-])OP(=O)([O-])OC[C@H]3O[C@@H](N4C=NC5=C4N=CN=C5N)[C@H](OP(=O)([O-])[O-])[C@@H]3O)[C@@H](O)[C@H]2O)C=CC1.[H+]
Status: approved, chemically balanced.
Gene Ontology function: GO:0047126 N5-(carboxyethyl)ornithine synthase activity
Cross-references: MetaCyc 1.5.1.24-RXN; KEGG R00666

Enzymes curated in Swiss-Prot (3 proteins, 3 organisms):
- Clostridium botulinum (strain Hall / ATCC 3502 / NCTC 13319 / Type A): ceo, N(5)-(carboxyethyl)ornithine synthase (A5HZ59; experimental; PMID:19933367)
- Lactococcus lactis subsp. lactis (Streptococcus lactis): ceo, N(5)-(carboxyethyl)ornithine synthase (P15244; experimental; PMID:2498334)
- Lactococcus lactis subsp. lactis (strain IL1403) (Streptococcus lactis): ceo, N(5)-(carboxyethyl)ornithine synthase (Q9CG73)

Literature: PMID:2498334, PMID:19933367
